UMP biosynthesis via de novo pathway in Rhodopseudomonas palustris (strain ATCC BAA-98 / CGA009)

Class: Pyrimidine metabolism

Sub-pathway: (S)-dihydroorotate from bicarbonate
Step 2 of 3: Aspartate carbamoyltransferase catalytic subunit, gene pyrB (RPA3117), UniProt Q6N565, EC 2.1.3.2
  carbamoyl phosphate + L-aspartate = N-carbamoyl-L-aspartate + phosphate + H(+) [RHEA:20013]
  Function: Catalyzes the condensation of carbamoyl phosphate and aspartate to form carbamoyl aspartate and inorganic phosphate, the committed step in the de novo pyrimidine nucleotide biosynthesis pathway.
  Evidence for the pathway: by sequence model

Sub-pathway: orotate from (S)-dihydroorotate (quinone route)
Step 1 of 1: Dihydroorotate dehydrogenase (quinone), gene pyrD (RPA0797), UniProt Q6NBN1, EC 1.3.5.2
  (S)-dihydroorotate + a quinone = orotate + a quinol [RHEA:30187]
  Cofactors: FMN
  Location: Cell membrane; Peripheral membrane protein
  Function: Catalyzes the conversion of dihydroorotate to orotate with quinone as electron acceptor.
  Evidence for the pathway: by sequence model

Sub-pathway: UMP from orotate
Step 1 of 2: Orotate phosphoribosyltransferase, gene pyrE (RPA4724), UniProt Q6N0N8, EC 2.4.2.10
  orotidine 5'-phosphate + diphosphate = orotate + 5-phospho-alpha-D-ribose 1-diphosphate [RHEA:10380]
  Cofactors: Mg(2+)
  Evidence for the pathway: by sequence model
Step 2 of 2: Orotidine 5'-phosphate decarboxylase, gene pyrF (RPA0337), UniProt Q6NCY0, EC 4.1.1.23
  orotidine 5'-phosphate + H(+) = UMP + CO2 [RHEA:11596]
  Function: Catalyzes the decarboxylation of orotidine 5'-monophosphate (OMP) to uridine 5'-monophosphate (UMP).
  Evidence for the pathway: by sequence model
